MNXR158472: Peroxidase

Reaction: 4-hydroxy-17beta-estradiol + H2O2 = 17beta-estradiol-3,4-semiquinone + 2 H2O
Not balanced or not checked.

The same reaction in each source database:
- BiGG HMR_2088 (Peroxidase): Hydrogen peroxide + 4,17 dihydroxy estradiol = 2 H2O H2O + 17beta-estradiol-3,4-semiquinone
- BiGG HMR_2089 (Peroxidase): Hydrogen peroxide + 4,17 dihydroxy estradiol = 2 H2O H2O + 17beta-estradiol-3,4-semiquinone
